Grandi2009_VentricularMyocyte (BioModels MODEL1006230092)

Publication: PMID 19835882

This a model from the article:
A novel computational model of the human ventricular action potential and Ca transient.
Grandi E, Pasqualini FS, Bers DM. J Mol Cell Cardiol 2010 Jan;48(1):112-21 19835882 ,
Abstract:
We have developed a detailed mathematical model for Ca handling and ionic currents in the human ventricular myocyte. Our aims were to: (1) simulate basic excitation-contraction coupling phenomena; (2) use realistic repolarizing K current densities; (3) reach steady-state. The model relies on the framework of the rabbit myocyte model previously developed by our group, with subsarcolemmal and junctional compartments where ion channels sense higher [Ca] vs. bulk cytosol. Ion channels and transporters have been modeled on the basis of the most recent experimental data from human ventricular myocytes. Rapidly and slowly inactivating components of I(to) have been formulated to differentiate between endocardial and epicardial myocytes. Transmural gradients of Ca handling proteins and Na pump were also simulated. The model has been validated against a wide set of experimental data including action potential duration (APD) adaptation and restitution, frequency-dependent increase in Ca transient peak and [Na](i). Interestingly, Na accumulation at fast heart rate is a major determinant of APD shortening, via outward shifts in Na pump and Na-Ca exchange currents. We investigated the effects of blocking K currents on APD and repolarization reserve: I(Ks) block does not affect the former and slightly reduces the latter; I(K1) blockade modestly increases APD and more strongly reduces repolarization reserve; I(Kr) blockers significantly prolong APD, an effect exacerbated as pacing frequency is decreased, in good agreement with experimental results in human myocytes. We conclude that this model provides a useful framework to explore excitation-contraction coupling mechanisms and repolarization abnormalities at the single myocyte level. Copyright 2009 Elsevier Inc. All rights reserved.
This model was taken from the CellML repository and automatically converted to SBML.
The original model was: Grandi E, Pasqualini FS, Bers DM. (2009) - version=1.0
The original CellML model was created by:
Geoffrey Nunns
The University of Auckland


Rules and equations
- d(m)/dt = (mss - m) / taum
- d(h)/dt = (hss - h) / tauh
- d(j)/dt = (jss - j) / tauj
- d(x_kr)/dt = (xrss - x_kr) / tauxr
- d(x_ks)/dt = (xsss - x_ks) / tauxs
- d(x_to_s)/dt = (xtoss - x_to_s) / tauxtos
- d(y_to_s)/dt = (ytoss - y_to_s) / tauytos
- d(x_to_f)/dt = (xtoss - x_to_f) / tauxtof
- d(y_to_f)/dt = (ytoss - y_to_f) / tauytof
- d(d)/dt = (dss - d) / taud
- d(f)/dt = (fss - f) / tauf
- d(f_Ca_Bj)/dt = 1.7 * Ca_j / 1 * (1 - f_Ca_Bj) - 11.9 * f_Ca_Bj
- d(f_Ca_Bsl)/dt = 1.7 * Ca_sl / 1 * (1 - f_Ca_Bsl) - 11.9 * f_Ca_Bsl
- d(Ry_Rr)/dt = kim * RI - kiSRCa * Ca_j * Ry_Rr - (koSRCa * Ca_j^2 * Ry_Rr - kom * Ry_Ro)
- d(Ry_Ro)/dt = koSRCa * Ca_j^2 * Ry_Rr - kom * Ry_Ro - (kiSRCa * Ca_j * Ry_Ro - kim * Ry_Ri)
- d(Ry_Ri)/dt = kiSRCa * Ca_j * Ry_Ro - kim * Ry_Ri - (kom * Ry_Ri - koSRCa * Ca_j^2 * RI)
- d(Na_Bj)/dt = dNa_Bj_dt
- d(Na_Bsl)/dt = dNa_Bsl_dt
- d(Tn_CL)/dt = kon_tncl * Ca_i * (Bmax_TnClow - Tn_CL) - koff_tncl * Tn_CL
- d(Tn_CHc)/dt = kon_tnchca * Ca_i * (Bmax_TnChigh - Tn_CHc - Tn_CHm) - koff_tnchca * Tn_CHc
- d(Tn_CHm)/dt = kon_tnchmg * Mgi * (Bmax_TnChigh - Tn_CHc - Tn_CHm) - koff_tnchmg * Tn_CHm
- d(CaM)/dt = kon_cam * Ca_i * (Bmax_CaM - CaM) - koff_cam * CaM
- d(Myo_c)/dt = kon_myoca * Ca_i * (Bmax_myosin - Myo_c - Myo_m) - koff_myoca * Myo_c
- d(Myo_m)/dt = kon_myomg * Mgi * (Bmax_myosin - Myo_c - Myo_m) - koff_myomg * Myo_m
- d(SRB)/dt = kon_sr * Ca_i * (Bmax_SR - SRB) - koff_sr * SRB
- d(SLL_j)/dt = kon_sll * Ca_j * (Bmax_SLlowj - SLL_j) - koff_sll * SLL_j
- d(SLL_sl)/dt = kon_sll * Ca_sl * (Bmax_SLlowsl - SLL_sl) - koff_sll * SLL_sl
- d(SLH_j)/dt = kon_slh * Ca_j * (Bmax_SLhighj - SLH_j) - koff_slh * SLH_j
- d(SLH_sl)/dt = kon_slh * Ca_sl * (Bmax_SLhighsl - SLH_sl) - koff_slh * SLH_sl
- d(Csqn_b)/dt = kon_csqn * Ca_sr * (Bmax_Csqn - Csqn_b) - koff_csqn * Csqn_b
- d(Ca_sr)/dt = J_serca - (J_SRleak * Vmyo / Vsr + J_SRCarel) - (kon_csqn * Ca_sr * (Bmax_Csqn - Csqn_b) - koff_csqn * Csqn_b)
- d(Na_j)/dt = (-I_Na_tot_junc) * Cmem / (Vjunc * Frdy) + J_na_juncsl / Vjunc * (Na_sl - Na_j) - dNa_Bj_dt
- d(Na_sl)/dt = (-I_Na_tot_sl) * Cmem / (Vsl * Frdy) + J_na_juncsl / Vsl * (Na_j - Na_sl) + J_na_slmyo / Vsl * (Na_i - Na_sl) - dNa_Bsl_dt
- d(Na_i)/dt = J_na_slmyo / Vmyo * (Na_sl - Na_i)
- d(K_i)/dt = 0
- d(Ca_j)/dt = (-I_Ca_tot_junc) * Cmem / (Vjunc * 2 * Frdy) + J_ca_juncsl / Vjunc * (Ca_sl - Ca_j) - J_CaB_junction + J_SRCarel * Vsr / Vjunc + J_SRleak * Vmyo / Vjunc
- d(Ca_sl)/dt = (-I_Ca_tot_sl) * Cmem / (Vsl * 2 * Frdy) + J_ca_juncsl / Vsl * (Ca_j - Ca_sl) + J_ca_slmyo / Vsl * (Ca_i - Ca_sl) - J_CaB_sl
- d(Ca_i)/dt = (-J_serca) * Vsr / Vmyo - J_CaB_cytosol + J_ca_slmyo / Vmyo * (Ca_sl - Ca_i)
- d(V_m)/dt = -(I_tot - I_app_membrane_potential)
- epi = 1
- R = 8314
- Frdy = 96485
- Temp = 310
- FoRT = Frdy / (R * Temp)
- Cmem = 1.381
- Qpow = (Temp - 310) / 10
- cellLength = 100
- cellRadius = 10.25
- junctionLength = 160
- junctionRadius = 15
- distSLcyto = 0.45
- distJuncSL = 0.5
- DcaJuncSL = 1.64
- DcaSLcyto = 1.22
- DnaJuncSL = 1.09
- DnaSLcyto = 1.79
- Vcell = pi * cellRadius^2 * cellLength * 1
- Vmyo = 0.65 * Vcell
- Vsr = 0.035 * Vcell
- Vsl = 0.02 * Vcell
- Vjunc = 0.0539 * 0.01 * Vcell
- SAjunc = 20150 * pi * 2 * junctionLength * junctionRadius
- SAsl = pi * 2 * cellRadius * cellLength
- J_ca_juncsl = 8.2413
- J_ca_slmyo = 3.2743
- J_na_juncsl = 1.8313
- J_na_slmyo = 1.6386
- Fjunc = 0.11
- Fsl = 1 - Fjunc
- Fjunc_CaL = 0.9
- Fsl_CaL = 1 - Fjunc_CaL
- Cli = 15
- Clo = 150
- Ko = 5.4
- Nao = 140
- Cao = 1.8
- Mgi = 1
- ena_junc = 1 / FoRT * ln(Nao / Na_j)
- ena_sl = 1 / FoRT * ln(Nao / Na_sl)
- ek = 1 / FoRT * ln(Ko / K_i)
- eca_junc = 1 / FoRT / 2 * ln(Cao / Ca_j)
- eca_sl = 1 / FoRT / 2 * ln(Cao / Ca_sl)
- ecl = 1 / FoRT * ln(Cli / Clo)
- GNa = 23
- GNaB = 0.597
- IbarNaK = 1 * 1.8
- KmNaip = 11
- KmKo = 1.5
- Q10NaK = 1.63
- Q10KmNai = 1.39
- pNaK = 0.01833
- gkp = 2 * 0.001
- GClCa = 0.5 * 0.109625
- GClB = 1 * 9
- KdClCa = 100
- pNa = 0.5 * 1.5
- pCa = 0.5 * 5.4
- pK = 0.5 * 2.7
- Q10CaL = 1.8
- IbarNCX = 1 * 4.5
- KmCai = 3.59
- KmCao = 1.3
- KmNai = 12.29
- KmNao = 87.5
- ksat = 0.32
- nu = 0.27
- Kdact = 0.15
- Q10NCX = 1.57
- IbarSLCaP = 0.0673
- KmPCa = 0.5
- GCaB = 5.513
- Q10SLCaP = 2.35
- Q10SRCaP = 2.6
- Vmax_SRCaP = 5.3114
- Kmf = 0.246
- Kmr = 1.7
- hillSRCaP = 1.787
- ks = 25
- koCa = 10
- kom = 0.06
- kiCa = 0.5
- kim = 0.005
- ec50SR = 0.45
- Bmax_Naj = 7.561
- Bmax_Nasl = 1.65
- koff_na = 1
- kon_na = 0.1
- Bmax_TnClow = 70
- koff_tncl = 19.6
- kon_tncl = 32.7
- Bmax_TnChigh = 140
- koff_tnchca = 0.032
- kon_tnchca = 2.37
- koff_tnchmg = 3.33
- kon_tnchmg = 3
- Bmax_CaM = 24
- koff_cam = 238
- kon_cam = 34
- Bmax_myosin = 140
- koff_myoca = 0.46
- kon_myoca = 13.8
- koff_myomg = 0.057
- kon_myomg = 0.0157
- Bmax_SR = 19 * 0.9
- koff_sr = 60
- kon_sr = 100
- Bmax_SLlowsl = 37.4 * Vmyo / Vsl
- Bmax_SLlowj = 4.6 * Vmyo / Vjunc * 0.1
- koff_sll = 1300
- kon_sll = 100
- Bmax_SLhighsl = 13.4 * Vmyo / Vsl
- Bmax_SLhighj = 1.65 * Vmyo / Vjunc * 0.1
- koff_slh = 30
- kon_slh = 100
- Bmax_Csqn = 140 * Vmyo / Vsr
- koff_csqn = 65
- kon_csqn = 100
- mss = 1 / (1 + exp((-(56.86 + V_m)) / 9.03))^2
- taum = 0.1292 * exp(-((V_m + 45.79) / 15.54)^2) + 0.06487 * exp(-((V_m - 4.823) / 51.12)^2)
- ah = {0 if V_m >= -40; otherwise 0.057 * exp((-(V_m + 80)) / 6.8)}
- bh = {0.77 / (0.13 * (1 + exp((-(V_m + 10.66)) / 11.1))) if V_m >= -40; otherwise 2.7 * exp(0.079 * V_m) + 3.1 * exp(0.3485 * V_m)}
- tauh = 1 / (ah + bh)
- hss = 1 / (1 + exp((V_m + 71.55) / 7.43))^2
- aj = {0 if V_m >= -40; otherwise ((-2.5428) * exp(0.2444 * V_m) - 6.948 * exp((-0.04391) * V_m)) * (V_m + 37.78) / (1 + exp(0.311 * (V_m + 79.23)))}
- bj = {0.6 * exp(0.057 * V_m) / (1 + exp((-0.1) * (V_m + 32))) if V_m >= -40; otherwise 0.02424 * exp((-0.01052) * V_m) / (1 + exp((-0.1378) * (V_m + 40.14)))}
- tauj = 1 / (aj + bj)
- jss = 1 / (1 + exp((V_m + 71.55) / 7.43))^2
- I_Na_junc = Fjunc * GNa * m^3 * h * j * (V_m - ena_junc)
- I_Na_sl = Fsl * GNa * m^3 * h * j * (V_m - ena_sl)
- I_Na = I_Na_junc + I_Na_sl
- I_nabk_junc = Fjunc * GNaB * (V_m - ena_junc)
- I_nabk_sl = Fsl * GNaB * (V_m - ena_sl)
- I_nabk = I_nabk_junc + I_nabk_sl
- sigma = (exp(Nao / 67.3) - 1) / 7
- fnak = 1 / (1 + 0.1245 * exp((-0.1) * V_m * FoRT) + 0.0365 * sigma * exp((-V_m) * FoRT))
- I_nak_junc = Fjunc * IbarNaK * fnak * Ko / (1 + (KmNaip / Na_j)^4) / (Ko + KmKo)
- I_nak_sl = Fsl * IbarNaK * fnak * Ko / (1 + (KmNaip / Na_sl)^4) / (Ko + KmKo)
- I_nak = I_nak_junc + I_nak_sl
- gkr = 0.035 * sqrt(Ko / 5.4)
- xrss = 1 / (1 + exp((-(V_m + 10)) / 5))
- tauxr = 550 / (1 + exp((-22 - V_m) / 9)) * 6 / (1 + exp((V_m - (-11)) / 9)) + 230 / (1 + exp((V_m - (-40)) / 20))
- rkr = 1 / (1 + exp((V_m + 74) / 24))
- I_kr = gkr * x_kr * rkr * (V_m - ek)
- kp_kp = 1 / (1 + exp(7.488 - V_m / 5.98))
- I_kp_junc = Fjunc * gkp * kp_kp * (V_m - ek)
- I_kp_sl = Fsl * gkp * kp_kp * (V_m - ek)
- I_kp = I_kp_junc + I_kp_sl
- eks = 1 / FoRT * ln((Ko + pNaK * Nao) / (K_i + pNaK * Na_i))
- gks_junc = 0.0035
- gks_sl = 0.0035
- xsss = 1 / (1 + exp((-(V_m + 3.8)) / 14.25))
- tauxs = 990.1 / (1 + exp((-(V_m + 2.436)) / 14.12))
- I_ks_junc = Fjunc * gks_junc * x_ks^2 * (V_m - eks)
- I_ks_sl = Fsl * gks_sl * x_ks^2 * (V_m - eks)
- I_ks = I_ks_junc + I_ks_sl
- GtoSlow = {1 * 0.13 * 0.12 if epi = 1; otherwise 0.13 * 0.3 * 0.964}
- GtoFast = {1 * 0.13 * 0.88 if epi = 1; otherwise 0.13 * 0.3 * 0.036}
- xtoss = 1 / (1 + exp((-(V_m - 19)) / 13))
- ytoss = 1 / (1 + exp((V_m + 19.5) / 5))
- tauxtos = 9 / (1 + exp((V_m + 3) / 15)) + 0.5
- tauytos = 800 / (1 + exp((V_m + 60) / 10)) + 30
- I_tos = GtoSlow * x_to_s * y_to_s * (V_m - ek)
- tauxtof = 8.5 * exp(-((V_m + 45) / 50)^2) + 0.5
- tauytof = 85 * exp((-(V_m + 40)^2) / 220) + 7
- I_tof = GtoFast * x_to_f * y_to_f * (V_m - ek)
- I_to = I_tos + I_tof
- aki = 1.02 / (1 + exp(0.2385 * (V_m - ek - 59.215)))
- bki = (0.49124 * exp(0.08032 * (V_m + 5.476 - ek)) + exp(0.06175 * (V_m - ek - 594.31))) / (1 + exp((-0.5143) * (V_m - ek + 4.753)))
- kiss = aki / (aki + bki)
- I_ki = 1 * 0.35 * sqrt(Ko / 5.4) * kiss * (V_m - ek)
- I_ClCa_junc = Fjunc * GClCa / (1 + KdClCa / Ca_j) * (V_m - ecl)
- I_ClCa_sl = Fsl * GClCa / (1 + KdClCa / Ca_sl) * (V_m - ecl)
- I_ClCa = I_ClCa_junc + I_ClCa_sl
- I_Clbk = GClB * (V_m - ecl)
- fss = 1 / (1 + exp((V_m + 35) / 9)) + 0.6 / (1 + exp((50 - V_m) / 20))
- dss = 1 / (1 + exp((-(V_m + 5)) / 6))
- taud = 1 * dss * (1 - exp((-(V_m + 5)) / 6)) / (0.035 * (V_m + 5))
- tauf = 1 / (0.0197 * exp(-(0.0337 * (V_m + 14.5))^2) + 0.02)
- fcaCaMSL = 0
- fcaCaj = 0
- ibarca_j = pCa * 4 * V_m * Frdy * FoRT * (0.341 * Ca_j * exp(2 * V_m * FoRT) - 0.341 * Cao) / (exp(2 * V_m * FoRT) - 1)
- ibarca_sl = pCa * 4 * V_m * Frdy * FoRT * (0.341 * Ca_sl * exp(2 * V_m * FoRT) - 0.341 * Cao) / (exp(2 * V_m * FoRT) - 1)
- ibark = pK * V_m * Frdy * FoRT * (0.75 * K_i * exp(V_m * FoRT) - 0.75 * Ko) / (exp(V_m * FoRT) - 1)
- ibarna_j = pNa * V_m * Frdy * FoRT * (0.75 * Na_j * exp(V_m * FoRT) - 0.75 * Nao) / (exp(V_m * FoRT) - 1)
- ibarna_sl = pNa * V_m * Frdy * FoRT * (0.75 * Na_sl * exp(V_m * FoRT) - 0.75 * Nao) / (exp(V_m * FoRT) - 1)
- I_Ca_junc = Fjunc_CaL * ibarca_j * d * f * (1 - f_Ca_Bj + fcaCaj) * Q10CaL^Qpow * 0.45 * 1
- I_Ca_sl = Fsl_CaL * ibarca_sl * d * f * (1 - f_Ca_Bsl + fcaCaMSL) * Q10CaL^Qpow * 0.45 * 1
- I_Ca = I_Ca_junc + I_Ca_sl
- I_CaK = ibark * d * f * (Fjunc_CaL * (fcaCaj + 1 - f_Ca_Bj) + Fsl_CaL * (fcaCaMSL + 1 - f_Ca_Bsl)) * Q10CaL^Qpow * 0.45 * 1
- I_CaNa_junc = Fjunc_CaL * ibarna_j * d * f * (1 - f_Ca_Bj + fcaCaj) * Q10CaL^Qpow * 0.45 * 1
- I_CaNa_sl = Fsl_CaL * ibarna_sl * d * f * (1 - f_Ca_Bsl + fcaCaMSL) * Q10CaL^Qpow * 0.45 * 1
- I_CaNa = I_CaNa_junc + I_CaNa_sl
- I_Catot = I_Ca + I_CaK + I_CaNa
- Ka_junc = 1 / (1 + (Kdact / Ca_j)^2)
- Ka_sl = 1 / (1 + (Kdact / Ca_sl)^2)
- s1_junc = exp(nu * V_m * FoRT) * Na_j^3 * Cao
- s1_sl = exp(nu * V_m * FoRT) * Na_sl^3 * Cao
- s2_junc = exp((nu - 1) * V_m * FoRT) * Nao^3 * Ca_j
- s3_junc = KmCai * Nao^3 * (1 + (Na_j / KmNai)^3) + KmNao^3 * Ca_j * (1 + Ca_j / KmCai) + KmCao * Na_j^3 + Na_j^3 * Cao + Nao^3 * Ca_j
- s2_sl = exp((nu - 1) * V_m * FoRT) * Nao^3 * Ca_sl
- s3_sl = KmCai * Nao^3 * (1 + (Na_sl / KmNai)^3) + KmNao^3 * Ca_sl * (1 + Ca_sl / KmCai) + KmCao * Na_sl^3 + Na_sl^3 * Cao + Nao^3 * Ca_sl
- I_ncx_junc = Fjunc * IbarNCX * Q10NCX^Qpow * Ka_junc * (s1_junc - s2_junc) / s3_junc / (1 + ksat * exp((nu - 1) * V_m * FoRT))
- I_ncx_sl = Fsl * IbarNCX * Q10NCX^Qpow * Ka_sl * (s1_sl - s2_sl) / s3_sl / (1 + ksat * exp((nu - 1) * V_m * FoRT))
- I_ncx = I_ncx_junc + I_ncx_sl
- I_pca_junc = Fjunc * Q10SLCaP^Qpow * IbarSLCaP * Ca_j^1.6 / (KmPCa^1.6 + Ca_j^1.6)
- I_pca_sl = Fsl * Q10SLCaP^Qpow * IbarSLCaP * Ca_sl^1.6 / (KmPCa^1.6 + Ca_sl^1.6)
- I_pca = I_pca_junc + I_pca_sl
- I_cabk_junc = Fjunc * GCaB * (V_m - eca_junc)
- I_cabk_sl = Fsl * GCaB * (V_m - eca_sl)
- I_cabk = I_cabk_junc + I_cabk_sl
- MaxSR = 15
- MinSR = 1
- kCaSR = MaxSR - (MaxSR - MinSR) / (1 + (ec50SR / Ca_sr)^2.5)
- koSRCa = koCa / kCaSR
- kiSRCa = kiCa * kCaSR
- RI = 1 - Ry_Rr - Ry_Ro - Ry_Ri
- J_SRCarel = ks * Ry_Ro / 1 * (Ca_sr - Ca_j)
- J_serca = Q10SRCaP^Qpow * Vmax_SRCaP * ((Ca_i / Kmf)^hillSRCaP - (Ca_sr / Kmr)^hillSRCaP) / (1 + (Ca_i / Kmf)^hillSRCaP + (Ca_sr / Kmr)^hillSRCaP)
- J_SRleak = 5.348 * (Ca_sr - Ca_j)
- dNa_Bj_dt = kon_na * Na_j * (Bmax_Naj - Na_Bj) - koff_na * Na_Bj
- dNa_Bsl_dt = kon_na * Na_sl * (Bmax_Nasl - Na_Bsl) - koff_na * Na_Bsl
- J_CaB_cytosol = kon_tncl * Ca_i * (Bmax_TnClow - Tn_CL) - koff_tncl * Tn_CL + kon_tnchca * Ca_i * (Bmax_TnChigh - Tn_CHc - Tn_CHm) - koff_tnchca * Tn_CHc + kon_tnchmg * Mgi * (Bmax_TnChigh - Tn_CHc - Tn_CHm) - koff_tnchmg * Tn_CHm + kon_cam * Ca_i * (Bmax_CaM - CaM) - koff_cam * CaM + kon_myoca * Ca_i * (Bmax_myosin - Myo_c - Myo_m) - koff_myoca * Myo_c + kon_myomg * Mgi * (Bmax_myosin - Myo_c - Myo_m) - koff_myomg * Myo_m + kon_sr * Ca_i * (Bmax_SR - SRB) - koff_sr * SRB
- J_CaB_junction = kon_sll * Ca_j * (Bmax_SLlowj - SLL_j) - koff_sll * SLL_j + kon_slh * Ca_j * (Bmax_SLhighj - SLH_j) - koff_slh * SLH_j
- J_CaB_sl = kon_sll * Ca_sl * (Bmax_SLlowsl - SLL_sl) - koff_sll * SLL_sl + kon_slh * Ca_sl * (Bmax_SLhighsl - SLH_sl) - koff_slh * SLH_sl
- I_Na_tot_junc = I_Na_junc + I_nabk_junc + 3 * I_ncx_junc + 3 * I_nak_junc + I_CaNa_junc
- I_Na_tot_sl = I_Na_sl + I_nabk_sl + 3 * I_ncx_sl + 3 * I_nak_sl + I_CaNa_sl
- I_Na_tot_sl2 = 3 * I_ncx_sl + 3 * I_nak_sl + I_CaNa_sl
- I_Na_tot_junc2 = 3 * I_ncx_junc + 3 * I_nak_junc + I_CaNa_junc
- I_K_tot = I_to + I_kr + I_ks + I_ki - 2 * I_nak + I_CaK + I_kp
- I_Ca_tot_junc = I_Ca_junc + I_cabk_junc + I_pca_junc - 2 * I_ncx_junc
- I_Ca_tot_sl = I_Ca_sl + I_cabk_sl + I_pca_sl - 2 * I_ncx_sl
- I_Na_tot = I_Na_tot_junc + I_Na_tot_sl
- I_Cl_tot = I_ClCa + I_Clbk
- I_Ca_tot = I_Ca_tot_junc + I_Ca_tot_sl
- I_tot = I_Na_tot + I_Cl_tot + I_Ca_tot + I_K_tot

Parameters
I_app_interface (I_app); m = 0.00140563; h = 0.9867; j = 0.991562; x_kr = 0.00864139; x_ks = 0.00541203; x_to_s = 0.00405157; y_to_s = 0.994551; x_to_f = 0.00405157; y_to_f = 0.994551; d = 7.17566e-06; f = 1.00068
f_Ca_Bj = 0.0242199; f_Ca_Bsl = 0.0145261; Ry_Rr = 0.888433; Ry_Ro = 8.15663e-07; Ry_Ri = 1.02427e-07; Na_Bj = 3.53989; Na_Bsl = 0.772085; Tn_CL = 0.00877319; Tn_CHc = 0.107828; Tn_CHm = 0.01524; CaM = 0.000291192; Myo_c = 0.00129875
Myo_m = 0.138198; SRB = 0.00214316; SLL_j = 0.00956636; SLL_sl = 0.111036; SLH_j = 0.00734789; SLH_sl = 0.0729738; Csqn_b = 1.24299; Ca_sr = 0.01; Na_j = 9.06; Na_sl = 9.06; Na_i = 9.06; K_i = 120
Ca_j = 0.000173748; Ca_sl = 0.000103181; Ca_i = 8.5974e-05; V_m = -80.9763; I_app_membrane_potential (I_app)